Regulon: YtrA regulon
Organism: Staphylococcus saprophyticus subsp. saprophyticus ATCC 15305
Source: RegPrecise 3
Regulator type: Transcription factor
Regulation mode: repressor
Size: 6 genes in 1 operons
Method: comparative genomics reconstruction; positions are relative to the first gene's start codon
Biological process: Hypothetical ABC transporter
Regulator family: GntR/Others
Regulator locus tag: SSP0856
Regulog: YtrA - Staphylococcaceae

Regulated operons:
Operon ytrA-ytrB-ytrB-SA1746-SA1745-SA1744
  Site: TGTATATATTGCGTATATACA at -40 (score 6.7)
  ytrA (SSP0856): transcription regulator GntR family
  ytrB (SSP0857): ABC transporter (ATP-binding protein)
  ytrB (SSP0858): ABC transporter (ATP-binding protein)
  SA1746 (SSP0859): putative membrane protein
  SA1745 (SSP0860): ABC transporter (ATP-binding protein)
  SA1744 (SSP0861): putative membrane protein
